Bacterial Oxidases of the Cytochrome bd Family: Redox Enzymes of Unique Structure, Function, and Utility As Drug Targets
Bacterial Oxidases of the Cytochrome bd Family: Redox Enzymes of Unique Structure, Function, and Utility As Drug Targets. Vitaliy B. Borisov, et al. Antioxid Redox Signal.  June 1, 2021;34(16):1280-1318. PMC8112716, F10

Potential proton transfer pathways in the bd oxidase from G. thermodenitrificans (PDB 5DOQ). The side chains of the residues that are involved in CydA and Cyd B proton transfer pathway are shown. Proton transfer pathways are crucial for protons to gain access to the oxygen-binding site. Two potential proton transfer routes, named the CydA pathway and CydB pathway respectively, have been identified: the former is located inside of the four-helix bundle α1–4 of CydA and the latter in the symmetry-related α1–4 four-helix bundle of CydB. HDD, haem d; HEB, haem b595. Adapted from Safarian et al. (). Color images are available online.
